Pre‐ and Post‐Natal Stress Programming: Developmental Exposure to Glucocorticoids Causes Long‐Term Brain‐Region Specific Changes to Transcriptome in the Precocial Japanese Quail
Pre‐ and Post‐Natal Stress Programming: Developmental Exposure to Glucocorticoids Causes Long‐Term Brain‐Region Specific Changes to Transcriptome in the Precocial Japanese Quail. V. Marasco, et al. J Neuroendocrinol. 2016 May;28(5):10.1111/jne.12387. PMC5103168, F6

Top significant network generated by ingenuity pathway analysis (IPA) showing the the down‐regulated genes (green) and up‐regulated genes (red) in the hippocampus (score: 39) in response to the overall and cumulative effects of pre‐ and post‐natal exposure to B regardless of timing (gene lists obtained by vector analysis, behavioural categories I and II combined together). The network is displayed with nodes (i.e. genes) and edges (i.e. biological interactions among nodes); in white, the not user‐specific genes added into the network as a result of interactions with the submitted (i.e. user‐specific) genes. Solid lines connecting the genes indicate direct interactions between the nodes and dashed lines implied indirect interactions.

Text mining of the figure suggests these Homo sapiens genes: MT1B, LRP2, PSG5, NPR3, CACNA2D3, STAB2, TACR1, GP2, TIMP3
Text mining of the figure suggests these Mus musculus genes: Lrp2, Pd, Npr3, Cacna2d3, Stab2, Tacr1, Gp2, Timp3
